Autophagy and the secretion of extracellular vesicles
Extracellular vesicles: cargo loading, degradation and secretory pathways, and their intersection with autophagy. Jinzhe Ju, et al. Extracell Vesicles Circ Nucl Acids. 2025;6(3). PMC12540057, F8

Autophagy and the secretion of extracellular vesicles. Several mechanisms determine whether autophagosomal and endosomal cargo is degraded or released into the extracellular environment. Key regulators include mTOR, a master autophagy modulator, and tetraspanin CD63, whose knockout activates mTOR. PIKfyve kinase activity promotes phagophore expansion and EV secretion. The interaction of ATG12 and ATG3 also promotes EV secretion through ALIX recruitment. Secretory autophagy, an unconventional secretory pathway, depends on ATG5 and RAB8. Additionally, RAB27A and the inhibition of PIKfyve contribute to secretory autophagy. Created in BioRender. Ju, J. (2025) https://BioRender.com/qoefza9. mTOR: Mechanistic target of rapamycin; EV: extracellular vesicle; ATG12: autophagy-related gene 12; ALIX: ALG2-interacting protein X; SKP1: S-phase kinase-associated protein 1

Text mining of the figure suggests these Homo sapiens genes: MTOR, CD63, SKP1, PIKFYVE, RAB8A, ATG5
